Organism: Homo sapiens

Regulation collected from pathway and interaction resources:
AR (Androgen receptor) regulates transcription of [this gene product] [HTRIdb; PMID 20610535]
Binding partners, no direction known: ASB7 [HINT, IntAct; PMID 33961781, 25416956]; ATXN1 [HPRD, SPIKE; PMID 16713569]; COIL [HPRD, SPIKE; PMID 16713569]; GFI1B [HPRD, SPIKE; PMID 16713569]; UBQLN4 [HPRD, SPIKE; PMID 16713569]

Intercellular roles and location: intracellular, transmembrane, transmembrane predicted

Target: CCDC136
Identifier: Q96JN2
Protein name: Coiled-coil domain-containing protein 136